Meropenem
Homo sapiens, Comparative Toxicogenomics Database, MeSH D000077731

Meropenem affects the expression of mRNA:
- HLA-DOB, HLA-G (PMID 25811541)
